# integrin alpha 2
KEGG ortholog K06481
Symbol: ITGA2, CD49b

Pathways:
* Virion - Rotavirus (map03271)
* Phagosome (map04145)
* PI3K-Akt signaling pathway (map04151)
* Focal adhesion (map04510)
* ECM-receptor interaction (map04512)
* Integrin signaling (map04518)
* Platelet activation (map04611)
* Hematopoietic cell lineage (map04640)
* Regulation of actin cytoskeleton (map04810)
* Cytoskeleton in muscle cells (map04820)
* Human papillomavirus infection (map05165)
* Pathways in cancer (map05200)
* Proteoglycans in cancer (map05205)
* Small cell lung cancer (map05222)
* Hypertrophic cardiomyopathy (map05410)
* Arrhythmogenic right ventricular cardiomyopathy (map05412)
* Dilated cardiomyopathy (map05414)

Diseases:
* Bleeding disorder platelet-type (H01235)
* Fetomaternal alloimmune thrombocytopenia (H02979)

Functional classification:
* KEGG Orthology (KO) > Brite Hierarchies > Protein families: signaling and cellular processes > Exosome
* KEGG Orthology (KO) > Brite Hierarchies > Protein families: signaling and cellular processes > Cell adhesion molecules
* KEGG Orthology (KO) > Brite Hierarchies > Protein families: signaling and cellular processes > CD molecules
* Exosome > Exosomal proteins > Exosomal proteins of colorectal cancer cells
* Exosome > Exosomal proteins > Exosomal proteins of bladder cancer cells
* Cell adhesion molecules > Integrins > Integrin alpha subunits
* CD molecules > Proteins

Genes in model organisms:
* Homo sapiens (human): ITGA2
* Mus musculus (house mouse): Itga2
* Rattus norvegicus (rat): Itga2
* Danio rerio (zebrafish): itga2.2

References:
* Takada Y and Hemler ME. The primary structure of the VLA-2/collagen receptor alpha 2 subunit (platelet GPIa): homology to other integrins and the presence of a possible collagen-binding domain. J Cell Biol 109:397-407 (1989) PMID:2545729
* Graham KL et al. Integrin-using rotaviruses bind alpha2beta1 integrin alpha2 I domain via VP4 DGE sequence and recognize alphaXbeta2 and alphaVbeta3 by using VP7 during cell entry. J Virol 77:9969-78 (2003) doi:10.1128/JVI.77.18.9969-9978.2003
